Pathway figure: Oncogenic cooperation of BRAF V600E and TERT promoter mutations
Paper: Regulation of mutant TERT by BRAF V600E/MAP kinase pathway through FOS/GABP in human cancer. Rengyun Liu, et al. Nat Commun. 2018;9:579. PMC5805723, Fig. 7
Automatic matches of the figure's words to Homo sapiens gene names (unchecked): FOS, MYC, TERT

Caption: Oncogenic cooperation of BRAF V600E and TERT promoter mutations. This model illustrates a mechanism for the synergistic oncogenicity between BRAF V600E and TERT promoter mutations in promoting human cancer progression and aggressiveness. This involves promoting TERT expression through the BRAF V600E → MAPK pathway → FOS → GABPB → GABP complex axis for mutant TERT promoter activation; the TERT promoter mutation-independent MYC component promoted by the BRAF V600E/MAPK pathway moderately stimulating TERT expression is also shown
